Benznidazole Drug Metabolism (SMP0130664, PW132332)

Organism: Homo sapiens
Category: Metabolite Pathway / Metabolic

Proteins:
Solute carrier organic anion transporter family member 1B1 (SLCO1B1, Q9Y6L6)

Compounds and other labels in the diagram:
Liver

Summary:
Benznidazole is a drug that is not metabolized by the human body as determined by current research and biotransformer analysis. Benznidazole passes through the liver and is then excreted from the body mainly through the kidney.

References:
PMID 29126136, PMID 10358072, PMID 10601278, PMID 10644574